Pik3r2 (MGI:MGI:1098772)
GO-CAM causal activity model. Organism: Mus musculus.

Annotated activities:
- Pik3r2 acts causally upstream of or within regulation of protein localization to plasma membrane [PMID 25217619]
- Pik3r2 acts causally upstream of or within regulation of actin filament polymerization [PMID 25217619]
- Pik3r2 acts causally upstream of or within regulation of stress fiber assembly [PMID 25217619]
- Pik3r2 acts causally upstream of or within positive regulation of cell adhesion [PMID 25217619]
- Pik3r2 has protein binding; input Enkur [PMID 15385169]
- Pik3r2 has protein binding; input Socs6 [PMID 12052866]
- Pik3r2 has protein binding; input Ptk2 [PMID 25217619]
Other statements:
- Pik3r2 (located in focal adhesion) [PMID 25217619]
- Pik3r2 (located in nucleus) [PMID 25217619]